MNXR206562: reaction in the MetaNetX namespace

Reaction: sphing-4-enine (MNXM1364421) + alpha-D-galactose (MNXM1364486) = beta-D-galactosyl-(1<->1)-sphing-4-enine (MNXM730888) + H2O (WATER)
Mass and charge balanced.

The same reaction in each source database:
- VMH RE2717L: Water + psychosine(1+) => sphingosine(1+) + D-Galactose
